vinpocetine
Mus musculus, Comparative Toxicogenomics Database, MeSH C013983

Interactions in context:
- vinpocetine inhibits the reaction [lipopolysaccharide, Escherichia coli O111 B4 results in increased expression of IL1B protein] (PMID 25980587)
- vinpocetine inhibits the reaction [lipopolysaccharide, Escherichia coli O111 B4 results in increased expression of IL33 protein] (PMID 25980587)
- vinpocetine inhibits the reaction [lipopolysaccharide, Escherichia coli O111 B4 results in increased expression of MPO protein] (PMID 25980587)
- vinpocetine inhibits the reaction [lipopolysaccharide, Escherichia coli O111 B4 results in increased expression of TNF protein] (PMID 25980587)

Effects on cell and tissue processes:
- vinpocetine inhibits the reaction [lipopolysaccharide, Escherichia coli O111 B4 affects glutathione metabolic process], in Foot, Skin (PMID 25980587)
- vinpocetine inhibits the reaction [[lipopolysaccharide, Escherichia coli O111 B4 affects glutathione metabolic process] which results in decreased abundance of Glutathione], in Foot, Skin (PMID 25980587)
- vinpocetine inhibits the reaction [lipopolysaccharide, Escherichia coli O111 B4 results in increased leukocyte chemotaxis involved in inflammatory response], in Peritoneal Cavity (PMID 25980587)
- vinpocetine inhibits the reaction [lipopolysaccharide, Escherichia coli O111 B4 results in increased lipid oxidation], in Foot, Skin (PMID 25980587)
- vinpocetine inhibits the reaction [lipopolysaccharide, Escherichia coli O111 B4 results in increased nitric oxide metabolic process], in Foot, Skin (PMID 25980587)
- vinpocetine inhibits the reaction [lipopolysaccharide, Escherichia coli O111 B4 results in increased positive regulation of NF-kappaB transcription factor activity], in Macrophages, Cell Line (PMID 25980587)
- vinpocetine inhibits the reaction [lipopolysaccharide, Escherichia coli O111 B4 results in increased positive regulation of superoxide anion generation], in Foot, Skin (PMID 25980587)
